Drug: Gadoversetamide (JAN/USP/INN)
KEGG drug D01646
Also called: Optimark (TN)

[Properties]
  Formula: C20H34N5O10. Gd
  Exact mass: 662.1547
  Mol weight: 661.76

[Efficacy]
  Diagnostic aid (paramagnetic, brain disorders, spine disorders)

[Classification]
  Anatomical Therapeutic Chemical (ATC) classification > V VARIOUS > V08 CONTRAST MEDIA > V08C MAGNETIC RESONANCE IMAGING CONTRAST MEDIA > V08CA Paramagnetic contrast media > V08CA06 Gadoversetamide
  New drug approvals in the USA [br08319.html] > New molecular entities and new therapeutic biological products
  New drug approvals in Europe [br08329.html] > European public assessment reports (EPAR) authorised medicine
  New drug approvals in the USA, Europe and Japan [br08328.html] > Approval dates by FDA, EMA and PMDA

[Comment]
  ATC code: V08CA06

[Cross-references]
  CAS: 131069-91-5
  PubChem: 7848709
  LigandBox: D01646
